Candidate Homo sapiens genes, from OCR of the figure and alias matching: WNT1, WNT2, WNT2B, WNT3, WNT3A, WNT4, WNT6, WNT7A, WNT7B, WNT8A, WNT8B, WNT9A, WNT9B, WNT10A, WNT10B, WNT11, WNT16, WNT5A, WNT5B, RPSA, LRP1, PTPRA, MVP, AXIN1, AXIN2, DVL1, DVL1P1, DVL2, DVL3, IFT81, APC, PROC, GSK3B, CSNK1A1, KRT1, CSNK1A1L, BTRC, HNF4A

Caption: Schematic representation of the evolutionarily conserved Wnt/Wingless signal transduction pathway.
Paper: The Adenomatous Polyposis Coli Tumor Suppressor and Wnt signaling in the Regulation of Apoptosis. Hassina Benchabane, et al. Adv Exp Med Biol. ;656:75-84. PMC3066060, F1
Pathway figure: The evolutionarily conserved Wnt/Wingless signal transduction pathway
